YM 218
Type: synthetic organic

Targets:
1. V1A receptor [AVPR1A] (antagonist; pKi 9.5; human; PMID 15661579)
2. V1B receptor [AVPR1B] (antagonist; pKi 4.6; human; PMID 15661579)
3. V2 receptor [AVPR2] (antagonist; pKi 6.4; human; PMID 15661579)